lpar6a (ZFIN:ZDB-GENE-061013-343)
Organism: Danio rerio
Type: Gene Ontology causal activity model

Annotated activities:
- lpar6a has lysophosphatidic acid receptor activity [PMID 28792932]
- lpar6a acts causally upstream of or within angiogenesis [PMID 19389629]